Glycan: 6'-Sialyllactosamine
KEGG glycan G00255
Also called: 6'-Sialyl-(N-acetyllactosamine); 6'-SLN; (Gal)1 (GlcNAc)1 (Neu5Ac)1

Properties
* Mass: 674.6
* Composition: (Gal)1 (GlcNAc)1 (Neu5Ac)1

Reactions
* N-Acetyllactosamine + CMP-N-acetylneuraminate <=> 6'-Sialyllactosamine + CMP (R06188, EC 2.4.3.1)

Pathways
* Virion - Influenza virus (map03261)

Comment
* Same as: C04886

Cross-references
* CCSD
* :
* 2361
* 3047
* 3415
* 4033
* 4034
* 5158
* 5159
* 6109
* 7108
* 7976
* 8492
* 10863
* 12251
* 14193
* 14212
* 15812
* 15959
* 15969
* 19330
* 20284
* 21225
* 21236
* 21237
* 21665
* 22649
* 22769
* 23172
* 25228
* 25765
* 25860
* 27324
* 27577
* 27613
* 27702
* 28804
* 28807
* 29201
* 29256
* 29259
* 29373
* 31244
* 31611
* 32457
* 32458
* 33528
* 33744
* 34614
* 35735
* 36043
* 36189
* 38568
* 38671
* 40609
* 40963
* 41556
* 41574
* 41580
* 42376
* 42493
* 44786
* 45677
* 45896
* 46061
* 46403
* 46497
* 46890
* 46997
* 47739
* 47901
* 48188
* 49218
* 49295
* 49529
* 50475
* 50816
* GlyTouCan:
* G09376MR
* JCGGDB:
* JCGG-STR030432

References
* Mochalova L et al. Receptor-binding properties of modern human influenza viruses primarily isolated in Vero and MDCK cells and chicken embryonated eggs. Virology 313:473-80 (2003) PMID:12954214
